MNXR100204: Alpha-N-acetylglucosaminyltransferase II

Reaction: UDP (MNXM1102128) + Heparan sulfate, precursor 7 (MNXM11791) = UDP-N-acetyl-alpha-D-glucosamine (MNXM1104529) + Heparan sulfate, precursor 6 (MNXM11790)
Not balanced or not checked.
Compounds:
- UDP (MNXM1102128; chebi:58223), C9H11N2O12P2, charge -3, SMILES O=C1C=CN([C@@H]2O[C@H](COP(=O)([O-])OP(=O)([O-])[O-])[C@@H](O)[C@H]2O)C(=O)N1
- Heparan sulfate, precursor 7 (MNXM11791; biggM:hs_pre7)
- UDP-N-acetyl-alpha-D-glucosamine (MNXM1104529; chebi:57705), C17H25N3O17P2, charge -2, SMILES CC(=O)N[C@H]1[C@@H](OP(=O)([O-])OP(=O)([O-])OC[C@H]2O[C@@H](N3C=CC(=O)NC3=O)[C@H](O)[C@@H]2O)O[C@H](CO)[C@@H](O)[C@@H]1O
- Heparan sulfate, precursor 6 (MNXM11790; biggM:hs_pre6)

The same reaction in each source database:
- BiGG GLCNACT4g (Alpha-N-acetylglucosaminyltransferase II): H+ + Heparan sulfate, precursor 7 + UDP C9H11N2O12P2 = Heparan sulfate, precursor 6 + UDP-N-acetyl-D-glucosamine
